Polyamine biosynthesis pathway and its linkage to ethylene biosynthesis pathway
Polyamine Induction in Postharvest Banana Fruits in Response to NO Donor SNP Occurs via l-Arginine Mediated Pathway and Not via Competitive Diversion of S-Adenosyl-l-Methionine. Veeresh Lokesh, et al. Antioxidants (Basel). 2019 Sep;8(9):358. PMC6769871, F1

Polyamine biosynthesis pathway and its linkage to ethylene biosynthesis pathway. S-adenosylmethionine (SAM) is a precursor for ethylene biosynthesis which is synthesized from methionine by SAM synthase. The generated SAM is then converted to ethylene by the action of 1-aminocyclopropane-1-carboxylic acid synthase and 1-aminocyclopropane-1-carboxylic acid oxidase enzymes. SAM also gets decarboxylated upon SAM decarboxylase (SAMdC) action and can act as precursor for spermidine and spermine synthesis. Putrescine can be directly synthesized from ornithine by the action of ornithine decarboxylase or indirectly from arginine by arginine decarboxylase.
